de novo biosynthesis of pyrimidine deoxyribonucleotides

Organism: Mycoplasma genitalium G37
Source: MgenCyc 16.0

Identifier: PWY0_166
Pathway class: Pathway
